Kinetic measurements of one enzymatic reaction
Electrophorus electricus: choline O-acetyltransferase (EC 2.3.1.6). Source: Toxicity induced by Hg2+ on choline acetyltransferase activity from E. electricus (L.) electrocytes: the protective effect of 2,3 dimercapto-propanol (BAL) (PMID 15795686).
  - forward direction; tissue electric organ; inhibited by Hg2+; rate law Mixed inhibition; pH 7.4, 37 °C; concentration(Acetyl-CoA) 0 to 0.0004 M, concentration(Hg2+) 2.5e-06 M, Vmax 4.014e-08 ± 2.667e-09 mol s^-1 g^-1, Ki(Hg2+) 1.08e-06 ± 4e-08 M, concentration(Choline) 0.0004 M, IC50(Hg2+) 2.5e-06 M, Vmax 9.328e-08 ± 6.883e-09 mol s^-1 g^-1, Km(Acetyl-CoA) 3.62e-05 ± 1e-05 M, Km(Acetyl-CoA) 0.0001198 ± 1.9e-05 M
  - forward direction; tissue electric organ; inhibited by Hg2+; rate law Noncompetitive inhibition; pH 7.4, 37 °C; Vmax 1.403e-08 ± 9.833e-10 mol s^-1 g^-1, IC50(Hg2+) 4e-07 M, concentration(Hg2+) 4e-07 M, Km(Choline) 0.0001394 ± 2.4e-05 M, concentration(Choline) 0 to 0.0006 M, Ki(Hg2+) 5e-07 ± 4e-08 M, Vmax 2.545e-08 ± 2.783e-09 mol s^-1 g^-1, Km(Choline) 0.0001256 ± 3.4e-05 M, concentration(Acetyl-CoA) 0.0002 M
Homo sapiens: choline O-acetyltransferase (EC 2.3.1.6), CHAT (P28329). Source: Choline acetyltransferase mutations cause myasthenic syndrome associated with episodic apnea in humans (PMID 11172068).
  - forward direction; tissue spinal cord; rate law Random Theorell-Chance; recombinant; pH 7.4, 37 °C; concentration(Choline) 0.0001 to 0.0035 M, concentration(Acetyl-CoA) 5e-06 to 0.0012 M, Km(Acetyl-CoA) 2.68e-05 ± 1.9e-06 M, concentration(unknown compound) 5e-06 to 0.00025 mg/ml, Km(Choline) 0.000478 ± 3.6e-05 M, kcat 99.6 ± 3.5 s^-1
  - forward direction; tissue spinal cord

Reaction: Acetyl-CoA + Choline <-> Coenzyme A + Acetylcholine (SABIO-RK)